Signed pathway graph from Reactome. Organism: Homo sapiens.

H2O activates or gives rise to (+) Glycerol; PLIN; LIPE; phosphate; Diacylglycerol; Cholesterol; 2-acylglycerol; Long-chain fatty acid
ATP activates or gives rise to (+) PLIN; LIPE; ADP
LIPE activates or gives rise to (+) phosphate; LIPE; ADP
phosphorylated HSL dimer is a complex of LIPE
phosphorylated HSL dimer activates or gives rise to (+) phosphorylated HSL dimer
Triacylglycerol activates or gives rise to (+) Long-chain fatty acid; Diacylglycerol
cholesterol ester activates or gives rise to (+) Cholesterol; Long-chain fatty acid
ABHD5 is released or formed from perilipin:CGI-58 complex
CAV1 activates or gives rise to (+) ADP
phosphorylated HSL dimer:FABP4 complex is a complex of FABP4, phosphorylated HSL dimer
phosphorylated HSL dimer:FABP4 complex activates or gives rise to (+) Diacylglycerol; Long-chain fatty acid
Diacylglycerol activates or gives rise to (+) 2-acylglycerol; Long-chain fatty acid
2-acylglycerol activates or gives rise to (+) Long-chain fatty acid; Glycerol
MGLL activates or gives rise to (+) Glycerol
PKA catalytic subunit activates or gives rise to (+) ADP
PP1 catalytic subunit activates or gives rise to (+) PLIN
PLIN is released or formed from perilipin:CGI-58 complex
PLIN activates or gives rise to (+) phosphate; PLIN; ADP

Genes (6): ABHD5, CAV1, FABP4, LIPE, MGLL, PLIN1

Pathway: Hormone-sensitive lipase (HSL)-mediated triacylglycerol hydrolysis